Pathway figure: Tools, Tactics, and Objectives to Interrogate Cellular Roles of O-GlcNAc in Disease
Paper: Tools, Tactics, and Objectives to Interrogate Cellular Roles of O-GlcNAc in Disease. Charlie Fehl, et al. Nat Chem Biol. ;18(1):8-17. PMC8712397, F1
Possible Homo sapiens genes, matched automatically to the figure's text: OGT, OGA, IMPACT

Caption: Cells use O-GlcNAc modifications to sense metabolites resulting from altered nutrient or stress levels, a process that alters protein behaviors and can lead to disease. a) Nutrient flux through the through the hexosamine biosynthetic pathway creates UDP-GlcNAc, which is dynamically cycled onto proteins as O-GlcNAcylation by OGT and OGA. b) O-GlcNAc events regulate diverse cellular functions depending on the biological context and the type of protein that is modified. c) Aberrant O-GlcNAcylation is observed in numerous diseases that display altered hexosamine biosynthetic pathway flux.
